IscR - Rhodospirillales
Rhodospirillales, RegPrecise 3

Biological process: Iron-sulfur cluster biogenesis
Effector: Iron-sulfur cluster redox state
Regulator family: Rrf2
Regulator type: Transcription factor
Regulation mode: activator (repressor)
Genomes: Azospirillum sp. B510 (5 genes); Rhodospirillum rubrum ATCC 11170 (4 genes); Magnetospirillum magnetotacticum MS-1 (1 genes); Magnetospirillum magneticum AMB-1 (10 genes); Rhodospirillum centenum SW (4 genes)
Most common sites: ATTCTTGACCGTTTTGCTTGGTCAT, ATTCTTGACCGATTTTCTCGGACAC, AATCTTGACTGGCCTTGTCGGGCAT, AATCTTGACTGGCCTTGTCGGACAT, ATACTTGACCATACTGGTAGGTCAT

Regulated gene orthologs, most conserved first:
- cysE (Serine acetyltransferase (EC 2.3.1.30)): 5 of 5 genomes (AZL_020070, Rru_A2029, Magn03007535, amb3031, RC1_1619)
- iscR (Iron-sulfur cluster regulator IscR): 4 of 5 genomes (AZL_020080, Rru_A2028, amb3030, RC1_1618)
- iscS2 (Cysteine desulfurase (EC 2.8.1.7), IscS subfamily): 4 of 5 genomes (AZL_020090, Rru_A2027, amb3029, RC1_1616)
- hscB (Chaperone protein HscB): 3 of 5 genomes (AZL_020100, amb3025, RC1_1615)
- fdx (ferredoxin, 2Fe-2S type, ISC system): 3 of 5 genomes (AZL_020110, Rru_A2026, amb3023)
- iscS (Cysteine desulfurase (EC 2.8.1.7), IscS subfamily): 1 of 5 genomes (amb3028)
- iscU (Iron-sulfur cluster assembly scaffold protein IscU): 1 of 5 genomes (amb3027)
- iscA (Iron binding protein IscA for iron-sulfur cluster assembly): 1 of 5 genomes (amb3026)
- hscA (Chaperone protein HscA): 1 of 5 genomes (amb3024)
- yfhJ (putative Fe-S cluster assembly protein): 1 of 5 genomes (amb3022)
